Text mining of the figure suggests these Homo sapiens genes: KYNU

Caption: The kynurenine pathway. TRP is converted to KYN by the enzymes IDO and TDO, as reflected by KTR. The KTR increases in response to inflammation, particularly through IFN-γ, which also increases neopterin, a pteridine. KYN can be further degraded into KA, 3-HK and AA by, respectively, the enzymes kynurenine aminotransferase (KAT), kynurenine 3-monooxygenase (KMO) and kynureninase (KYNU); 3-HAA and XA can be synthesised from 3-HK, QA and picolinic acid (PIC) from 3-HAA and, finally, QA is synthesised into nicotinamide adenine dinucleotide (NAD+). Riboflavin and PLP, active forms of, respectively, vitamin B2 and vitamin B6 are cofactors of enzymes of the kynurenine pathway
Paper: Associations between plasma kynurenines and cognitive function in individuals with normal glucose metabolism, prediabetes and type 2 diabetes: the Maastricht Study. Lieke Bakker, et al. Diabetologia. 2021;64(11):2445-2457. PMC8494700, F1
Pathway figure: Associations between plasma kynurenines and cognitive function in individuals with normal glucose metabolism, prediabetes and type 2 diabetes: the Maastricht Study
